# calcium-binding protein
KEGG ortholog K19934
Symbol: SDF4

[Genes in model organisms]
  Homo sapiens (human): SDF4
  Mus musculus (house mouse): Sdf4
  Drosophila melanogaster (fruit fly): myd
  Caenorhabditis elegans (nematode): C56C10.9
  Rattus norvegicus (rat): Sdf4
